MNXR109951: glucuronylgalactosylproteoglycan 4-beta-N-acetylgalactosaminyltransferase

Reaction: UDP (MNXM1102130) + G00158 (MNXM9285) = UDP-N-acetyl-D-galactosamine (MNXM730213) + G00157 (MNXM730351)
Not balanced or not checked.
Compounds:
- UDP (MNXM1102130; keggG:G10619)
- G00158 (MNXM9285; keggG:G00158)
- UDP-N-acetyl-D-galactosamine (MNXM730213; keggG:G10611)
- G00157 (MNXM730351; keggG:G00157)
EC numbers: 2.4.1.174 (glucuronylgalactosylproteoglycan 4-beta-N-acetylgalactosaminyltransferase)

The same reaction in each source database:
- KEGG R05929: UDP-N-acetyl-D-galactosamine + G00157 <=> UDP + G00158
